Pathway: coenzyme A biosynthesis
Organism: Picosynechococcus sp. (strain ATCC 27264 / PCC 7002 / PR-6) (Agmenellum quadruplicatum)

Class: Cofactor biosynthesis

Sub-pathway: CoA from (R)-pantothenate
Step 4 of 5: Phosphopantetheine adenylyltransferase, gene coaD (SYNPCC7002_A0316), UniProt B1XNE8, EC 2.7.7.3
  (R)-4'-phosphopantetheine + ATP + H(+) = 3'-dephospho-CoA + diphosphate [RHEA:19801]
  Cofactors: Mg(2+)
  Location: Cytoplasm
  Function: Reversibly transfers an adenylyl group from ATP to 4'-phosphopantetheine, yielding dephospho-CoA (dPCoA) and pyrophosphate.
  Evidence for the pathway: by sequence model
